CF II (CF II [nucleoplasm])
Signalling relations curated in SPIKE. Organism: Homo sapiens.
Generated from Reactome CF_II__nucleoplasm_1
Cleavage Factor IIm

Complex with members: PCF11, CLP1
Member of: Cleavage and Polyadenylation Complex (complex)
Downstream: CF II activates (+) Transcription Termination [West 2008, PMID 18086705]
Interacts with: CF I [PMID 20211174]